Pathway: L-histidine degradation into L-glutamate
Organism: Syntrophobacter fumaroxidans (strain DSM 10017 / MPOB)

Class: Amino-acid degradation

Sub-pathway: N-formimidoyl-L-glutamate from L-histidine
Step 3 of 3: Imidazolonepropionase, gene hutI (Sfum_2377), UniProt A0LKV6, EC 3.5.2.7
  4-imidazolone-5-propanoate + H2O = N-formimidoyl-L-glutamate [RHEA:23660]
  Cofactors: Zn(2+), Fe(3+)
  Location: Cytoplasm
  Function: Catalyzes the hydrolytic cleavage of the carbon-nitrogen bond in imidazolone-5-propanoate to yield N-formimidoyl-L-glutamate. It is the third step in the universal histidine degradation pathway.
  Evidence for the pathway: by sequence model
